fgf2 (ZFIN:ZDB-GENE-040318-1)
GO-CAM causal activity model. Organism: Danio rerio.

Annotated activities:
- fgf2 acts causally upstream of or within Kupffer's vesicle development [PMID 24046323]